Pathway: fatty acid biosynthesis
Organism: Coxiella burnetii (strain Dugway 5J108-111)

Class: Lipid metabolism

Member: Beta-ketoacyl-[acyl-carrier-protein] synthase III, gene fabH (CBUD_1583), UniProt A9KEA1, EC 2.3.1.180
  malonyl-[ACP] + acetyl-CoA + H(+) = 3-oxobutanoyl-[ACP] + CO2 + CoA [RHEA:12080]
  Location: Cytoplasm
  Function: Catalyzes the condensation reaction of fatty acid synthesis by the addition to an acyl acceptor of two carbons from malonyl-ACP. Catalyzes the first condensation reaction which initiates fatty acid synthesis and may therefore play a role in governing the total rate of fatty acid production. Possesses both acetoacetyl-ACP synthase and acetyl transacylase activities. Its substrate specificity determines the biosynthesis of branched-chain and/or straight-chain of fatty acids.
  Evidence for the pathway: by sequence model
Member: Enoyl-[acyl-carrier-protein] reductase [NADH], gene fabV (CBUD_1824), UniProt A9KD01, EC 1.3.1.9
  a 2,3-saturated acyl-[ACP] + NAD(+) = a (2E)-enoyl-[ACP] + NADH + H(+) [RHEA:10240]
  Evidence for the pathway: by sequence model
